Drug: Desaspidin (INN)
KEGG drug D07365

[Properties]
* Formula: C24H30O8
* Exact mass: 446.1941
* Mol weight: 446.49

[Efficacy]
* Anthelmintic

[Classification]
* Anatomical Therapeutic Chemical (ATC) classification > P ANTIPARASITIC PRODUCTS, INSECTICIDES AND REPELLENTS > P02 ANTHELMINTICS > P02D ANTICESTODALS > P02DX Other anticestodals > P02DX01 Desaspidin
* Antimicrobials > Antiparasitics > Anticestodal agents > Others

[Comment]
* See Aspidin
* ATC code: P02DX01

[Cross-references]
* CAS: 114-43-2
* PubChem: 51091702
* LigandBox: D07365
* NIKKAJI: J10.099D
